SCARA5: pathway-derived functional interactions
Reactome functional interaction network. Organism: Homo sapiens.

SCARA5 is functionally linked, without direction, to [same complex, shared input] FTH1, FTL.